Naphthalenesulfonate Family: biotransformation pathway (enviPath, EAWAG-BBD)

Industrial production of a wide range of chemicals, including dispersants, detergents, azo dyes, and wetting agents, can involve the use of one or more sulfonated naphthalenes as an intermediate. Microbial degradation of naphthalenesulfonates has been elucidated more clearly than that of naphthalenedisulfonates, and their catabolic pathways often merge with classical naphthalene metabolism after an initial desulfonation. Here, we document the desulfonations of naphthalene-1- and naphthalene-2-sulfonate by Pseudomonas strains via an initial dioxygenation, followed by spontaneous sulfite elimination ([http://www.ncbi.nlm.nih.gov/pubmed/16345814|Brilon et al., 1981]). Disulfonated naphthalenes are more resistant to biodegradation. However, Pigmentiphaga daeguensis ASL4 (formerly Moxaxella) can completely metabolize two such compounds (sulfonated at the 1,6 and 2,6 positions) ([http://www.ncbi.nlm.nih.gov/pubmed/3415238|Wittich et al., 1988]), and Pigmentiphaga sp. NDS-2 can metabolize the 2,6 compound ([http://www.ncbi.nlm.nih.gov/pubmed/16233443|Uchihashi et al., 2003]), to gentisate, a well-known intermediary metabolite.